Transcription factor: GSX1 (GS homeobox 1)
Organism: Homo sapiens
Source: CollecTRI
Content: signed transcription factor to target gene interactions collected from curated and text-mined resources

Activated targets (1):
- GHRH (growth hormone releasing hormone): ExTRI, GEREDB, GOA; PMID 11731616, 8631293

Targets with no sign in the literature, counted as activated by default (3):
- GCLC (glutamate-cysteine ligase catalytic subunit): ExTRI; PMID 7915005
- GSX1 (GS homeobox 1): ExTRI; PMID 12406228
- INS (insulin): ExTRI; PMID 18274620
